Glyoxylate and dicarboxylate metabolism in Staphylococcus aureus
Subsystem of Staphylococcus aureus N315 (BioModels MODEL2007150001), a genome-scale metabolic model of Staphylococcus aureus. It holds 24 reactions and 16 genes.
The model assigns no subsystems; reactions are grouped by the KEGG pathway of their KEGG reaction, so a group may be only a fragment of its pathway.

1. hydrogen-peroxide:hydrogen-peroxide oxidoreductase (R00009), EC 1.11.1.6, 1.11.1.21
   2 Hydrogen peroxide <-> Oxygen + 2 H2O  (cytosol)
   Genes: SA1170

2. D-Glycerate:NADP+ 2-oxidoreductase (R01388), EC 1.1.1.26, 1.1.1.29, 1.1.1.81
   D-Glycerate + NAD+ <-> Hydroxypyruvate + NADH + H+  (cytosol)

3. D-Glycerate:NADP+ 2-oxidoreductase (R01392), EC 1.1.1.79, 1.1.1.81
   D-Glycerate + NADP+ <-> Hydroxypyruvate + NADPH + H+  (cytosol)

4. rxn01012 (R01390)
   Hydroxypyruvate + CO2 <-> Dihydroxyfumarate  (cytosol)

5. (R)-3-Hydroxybutanoyl-CoA:NADP+ oxidoreductase (R01977), EC 1.1.1.36
   (R)-3-Hydroxybutanoyl-CoA + NADP+ <-> Acetoacetyl-CoA + NADPH  (cytosol)

6. Acetyl-CoA:acetyl-CoA C-acetyltransferase (R00238), EC 2.3.1.9, 2.3.1.16
   2 Acetyl-CoA <-> CoA + Acetoacetyl-CoA  (cytosol)
   Genes: SA0342 or SA0534 or SA0223

7. (S)-malate:NAD+ oxidoreductase (R00342), EC 1.1.1.37, 1.1.1.299
   (S)-Malate + NAD+ <-> Oxaloacetate + NADH + H+  (cytosol)

8. Citrate oxaloacetate-lyase ((pro-3S)-CH2COO- -> acetyl-CoA) (R00351), EC 2.3.3.1, 2.3.3.3, 2.3.3.16
   Citrate + CoA <-> Acetyl-CoA + H2O + Oxaloacetate  (cytosol)
   Genes: SA1518

9. (R,R)-Tartrate hydro-lyase (R00339), EC 4.2.1.32
   (R,R)-Tartaric acid <-> Oxaloacetate + H2O  (cytosol)

10. glycolaldehyde:NAD+ oxidoreductase (R01333), EC 1.2.1.21
   Glycolaldehyde + NAD+ + H2O <-> Glycolate + NADH + H+  (cytosol)

11. Glycolate:NAD+ oxidoreductase (R00717), EC 1.1.1.26, 1.1.1.29
   Glycolate + NAD+ <-> Glyoxylate + NADH + H+  (cytosol)

12. Glycolate:NADP+ oxidoreductase (R00465), EC 1.1.1.79
   Glycolate + NADP+ <-> Glyoxylate + NADPH + H+  (cytosol)

13. 2-Hydroxy-3-oxoadipate glyoxylate-lyase (carboxylating) (R00474), EC 2.2.1.5
   2-Hydroxy-3-oxoadipate + CO2 <-> 2-Oxoglutarate + Glyoxylate  (cytosol)

14. L-Glutamate:ferredoxin oxidoreductase (transaminating) (R00021), EC 1.4.7.1
   2 L-Glutamate + 2 Oxidized ferredoxin <-> L-Glutamine + 2-Oxoglutarate + 2 Reduced ferredoxin  (cytosol)

15. Glycine:2-oxoglutarate aminotransferase (R00372), EC 2.6.1.4, 2.6.1.44
   Glycine + 2-Oxoglutarate <-> Glyoxylate + L-Glutamate  (cytosol)

16. L-Glutamate:ammonia ligase (ADP-forming) (R00253), EC 6.3.1.2
   ATP + L-Glutamate + Ammonia <-> ADP + Orthophosphate + L-Glutamine  (cytosol)
   Genes: SA1150

17. 3-Propylmalate glyoxylate-lyase (CoA-pentanoylating) (R03040), EC 2.3.3.12
   3-Propylmalate + CoA <-> Pentanoyl-CoA + H2O + Glyoxylate  (cytosol)

18. 2-Phosphoglycolate phosphohydrolase (R01334), EC 3.1.3.18
   2-Phosphoglycolate + H2O <-> Glycolate + Orthophosphate  (cytosol)
   Genes: SA0513

19. Formate:NAD+ oxidoreductase (R00519), EC 1.17.1.9
   Formate + NAD+ <-> H+ + CO2 + NADH  (cytosol)
   Genes: SA0171 or SA2102

20. ATP:(R)-glycerate 3-phosphotransferase (R01514), EC 2.7.1.31
   ATP + D-Glycerate <-> ADP + 3-Phospho-D-glycerate  (cytosol)

21. citrate hydro-lyase (R01325), EC 4.2.1.3
   Citrate <-> cis-Aconitate + H2O  (cytosol)
   Genes: SA1184

22. isocitrate hydro-lyase (R01900), EC 4.2.1.3
   Isocitrate <-> cis-Aconitate + H2O  (cytosol)
   Genes: SA1184

23. glycine synthase (R01221), EC 1.4.4.2, 1.8.1.4, 2.1.2.10
   Glycine + Tetrahydrofolate + NAD+ <-> 5,10-Methylenetetrahydrofolate + Ammonia + CO2 + NADH + H+  (cytosol)
   Genes: SA1365 or SA1366 or SA0946 or SA1349 or SA1367

24. 5,10-Methylenetetrahydrofolate:glycine hydroxymethyltransferase (R00945), EC 2.1.2.1
   5,10-Methylenetetrahydrofolate + Glycine + H2O <-> Tetrahydrofolate + L-Serine  (cytosol)
   Genes: SA1915